MNXR177727: HypF carbamoyltransferase

Reaction: diphosphate + MONOMER0-4166 + AMP + phosphate = carbamoyl phosphate + ATP + EG10487-MONOMER
Not balanced or not checked.
EC numbers: 2.1.3.-

The same reaction in each source database:
- ModelSEED rxn26397 (HypF carbamoyltransferase; RXN0-6435.c): ATP + Carbamoylphosphate + EG10487-MONOMER = Phosphate + PPi + AMP + MONOMER0-4166
